PIPP (Phosphatidylinositol-4,5-bisphosphate)
Signalling relations curated in SPIKE. Organism: Homo sapiens.

Downstream: PIPP activates (+) PAK1 by physical interaction [Strochlic 2010, PMID 21070974]